Possible Homo sapiens genes, matched automatically to the figure's text: VIT, ATF4, EIF2A, ATF6, XBP1, TRAF2, TNF

Caption: Maladaptive UPR and endoplasmic reticulum (ER) stress-mediated inflammation. Under ER stress, the UPR is activated, and this leads to activation of the three principal UPR signaling transmembrane receptor proteins, including IRE-1, PERK, and ATF6. Activation of the IRE-1 leads to the splicing of the mRNA of a transcription factor XBP1 and subsequent expression of sXPB1, a highly active transcription factor for the release of ER-resident enzymes and molecular chaperones. As a result, it leads to activation of NF-κB and CHOP, resulting in increased expression of proinflammatory gene products. Likewise, activated IRE-1 recruits TRAF2, and this complex causes activation of downstream signaling of kinases, including JNK and NF-κB, which induce production of inflammatory cytokines and trigger inflammation. These inflammatory kinases then phosphorylate and activate downstream mediators of inflammation. Phosphorylation of PERK/eIF2α downstream signaling pathway results in uncoupling of NF-κB from IkB. As a result, NF-κB translocates into the nucleus, where it activates expression of genes encoding proinflammatory cytokines, including IL-1, IL-6, and TNF-a, resulting in persistent inflammatory response. On the other hand, autophosphorylation of PERK initiates activation of eukaryotic initiation factor 2 (eIF2α), which further undergoes phosphorylation, resulting in translational attenuation of protein synthesis. Similarly, this downstream phosphorylation of eIF2α leads to increased expression of ATF4 and translocation into the nucleus, where it binds to the UPRE, resulting in transcriptional modification of CHOP, a proapoptotic gene transcription factor that initiates inflammation as well as apoptosis. IRE-1 recruits TRAF2 and causes activation of downstream signaling of kinases, including JNK and NF-κB, inducing the production of inflammatory cytokines. PERK phosphorylates eIF2α, which leads to the activation of NF-κB and CHOP to further promote the expression of the inflammatory gene. ER stress leads to dissociation of TRAF from TRAF2-procaspase 12 complex, which is located on the ER membrane, leading to activation of caspase 12. At the same time, IRE1–JNK complex recruits TRAF2 leading to the formation of the IRE1–JNK–TRAF2 complex. The ATF6 pathway also activates NF-κB, further intensifying the expression of inflammatory genes, which secrete more cytokines. Reproduced from Amen et al. (2019) [14]
Paper: Cellular Senescence and Extracellular Vesicles in the Pathogenesis and Treatment of Obesity—A Narrative Review. Yicong Liang, et al. Int J Mol Sci. 2024 Jul;25(14). PMC11276987, F3
Pathway figure: Maladaptive UPR and endoplasmic reticulum (ER) stress-mediated inflammation
